# SOHLH2 (spermatogenesis and oogenesis specific basic helix-loop-helix 2)

Organism: Homo sapiens
Source: CollecTRI
Content: signed transcription factor to target gene interactions collected from curated and text-mined resources

Activated targets (2):
- KIT (KIT proto-oncogene, receptor tyrosine kinase): ExTRI, GOA, SIGNOR; PMID 22328502
- CXCL8 (C-X-C motif chemokine ligand 8): CytReg; PMID 27384482
